3-O-alpha-D-glucopyranosyl-L-rhamnopyranose (cpd24168) in ModelSEED biochemistry

formula C12H22O10, charge 0, mass 326.0; SMILES C[C@@H]1OC(O)[C@H](O)[C@H](O[C@H]2O[C@H](CO)[C@@H](O)[C@H](O)[C@H]2O)[C@H]1O; InChIKey QOVCLNNAYZUHEK-NYVVRXGDSA-N

Synonyms: (Glc)1 (LRha)1; 3-O-alpha-D-Glucosyl-L-rhamnose; 3-O-alpha-D-glucosyl-L-rhamnose; 6-deoxy-3-O-alpha-D-glucopyranosyl-L-mannopyranose; alpha-D-Glc-(1->3)-L-Rha; alpha-D-glucopyranosyl-(1->3)-L-rhamnopyranose; alpha-D-glucosyl-(1->3)-L-rhamnose

KEGG C20354; MetaCyc CPD-14087; ChEBI 66909

Formed in:
- H2O [inside] + ATP [inside] + 3-O-alpha-D-glucopyranosyl-L-rhamnopyranose [outside] => ADP [inside] + Phosphate [inside] + H+ [inside] + 3-O-alpha-D-glucopyranosyl-L-rhamnopyranose [inside] (rxn18551, EC 3.6.3.18)
Consumed in:
- Phosphate + 3-O-alpha-D-glucopyranosyl-L-rhamnopyranose <=> L-Rhamnose + beta-D-Glucose 1-phosphate (rxn23363, EC 2.4.1.-, 2.4.1.282)